TIF1gamma-Smad2-Smad3 complex
Organism: Mus musculus
Source: CORUM 5.0

Subunits:
1. Smad2
2. Smad3
3. Trim33